FUBP1: innate immunity interactions
Curated in InnateDB. Organism: Homo sapiens.

- CDK2 physically associates with FUBP1 (physical association). coimmunoprecipitation, embryonic stem cell line, PMID 21319273